Slc7a10: innate immunity interactions
Curated in InnateDB. Organism: Mus musculus.

- Slc7a10 interacts with Tal1 (physical association; Slc7a10 dna). chromatin immunoprecipitation assay, hematopoietic progenitor cell, hematopoietic cell line, PMID 19346495